Participants:
- 2-aminobenzoyl-AMP [2-aminobenzoyl-AMP(1−)]: CHEBI:188464; formula C17H18N6O8P, charge -1; SMILES Nc1ccccc1C(=O)OP(=O)([O-])OC[C@H]1O[C@@H](n2cnc3c(N)ncnc32)[C@H](O)[C@@H]1O
- CoA [coenzyme A(4−)]: CHEBI:57287; formula C21H32N7O16P3S, charge -4; SMILES CC(C)(COP(=O)([O-])OP(=O)([O-])OC[C@H]1O[C@@H](n2cnc3c(N)ncnc32)[C@H](O)[C@@H]1OP(=O)([O-])[O-])[C@@H](O)C(=O)NCCC(=O)NCCS
- anthraniloyl-CoA [anthraniloyl-CoA(4−)]: CHEBI:57331; formula C28H37N8O17P3S, charge -4; SMILES CC(C)(COP(=O)([O-])OP(=O)([O-])OC[C@H]1O[C@@H](n2cnc3c(N)ncnc32)[C@H](O)[C@@H]1OP(=O)([O-])[O-])[C@@H](O)C(=O)NCCC(=O)NCCSC(=O)c1ccccc1N
- AMP [adenosine 5'-monophosphate(2−)]: CHEBI:456215; formula C10H12N5O7P, charge -2; SMILES Nc1ncnc2c1ncn2[C@@H]1O[C@H](COP(=O)([O-])[O-])[C@@H](O)[C@H]1O
- H(+) [hydron]: CHEBI:15378; formula H, charge 1; SMILES [H+]
Reaction SMILES (left to right): NC1=CC=CC=C1C(=O)OP(=O)([O-])OC[C@H]1O[C@@H](N2C=NC3=C2N=CN=C3N)[C@H](O)[C@@H]1O.CC(C)(COP(=O)([O-])OP(=O)([O-])OC[C@H]1O[C@@H](N2C=NC3=C2N=CN=C3N)[C@H](O)[C@@H]1OP(=O)([O-])[O-])[C@@H](O)C(=O)NCCC(=O)NCCS>>CC(C)(COP(=O)([O-])OP(=O)([O-])OC[C@H]1O[C@@H](N2C=NC3=C2N=CN=C3N)[C@H](O)[C@@H]1OP(=O)([O-])[O-])[C@@H](O)C(=O)NCCC(=O)NCCSC(=O)C1=CC=CC=C1N.NC1=NC=NC2=C1N=CN2[C@@H]1O[C@H](COP(=O)([O-])[O-])[C@@H](O)[C@H]1O.[H+]
Status: approved, chemically balanced.

Literature: PMID:12897012, PMID:34260306

These participants make up RHEA:70011: 2-aminobenzoyl-AMP + CoA = anthraniloyl-CoA + AMP + H(+)
Comment: RHEA:70011 part of RHEA:10828
Specific form of: an acyl-AMP + CoA = an acyl-CoA + AMP + H(+) (RHEA:56904)
